acetone degradation III (to propane-1,2-diol)

Organisms with evidence: Homo sapiens, Mus musculus, Escherichia coli str. K-12 substr. MG1655
Source: MetaCyc
The source copy stores no step order; order and directions below are inferred from shared metabolites.

Identifier: PWY-7466
Pathway class: Acetone Degradation
Expected taxonomic range: Mammalia

Steps:
1. acetone + a reduced [NADPH-hemoprotein reductase] + oxygen => hydroxyacetone + an oxidized [NADPH-hemoprotein reductase] + H2O (EC 1.14.14.1; RXN-8630)
   enzyme: acetone monooxygenase [Homo sapiens], encoded by CYP2E1 (P05181); located in endoplasmic reticulum membrane
   enzyme: acetone monooxygenase [Mus musculus], encoded by Cyp2e1 (Q05421); activated by acetone (allosteric)
2. hydroxyacetone + NADH + H+ <=> (S)-propane-1,2-diol + NAD+ (RXN-8632)
   enzyme: L-1,2-propanediol reductase [Homo sapiens], encoded by AKR1B1 (P15121)
   enzyme: L-1,2-propanediol dehydrogenase [Escherichia coli], encoded by gldA (b3945); located in cytosol

Genes (4): CYP2E1, Cyp2e1, AKR1B1, gldA
